EC 2.3.1.B43: protein-lysine desuccinylase (NAD+) (BRENDA) (part 4 of 6)

Kumar, S.; Lombard, D.B. Functions of the sirtuin deacylase SIRT5 in normal physiology and pathobiology (2018), Crit. Rev. Biochem. Mol. Biol., 53, 311-334 .
Organisms: Homo sapiens, Mus musculus
Localisation: cytoplasm [Homo sapiens, Mus musculus]; mitochondrial matrix (predominantly) [Homo sapiens, Mus musculus]; SIRT5 is predominantly a mitochondrial matrix protein, but a significant portion of SIRT5 localizes to the cytosol, peroxisomes, and nucleus as well. SIRT5 activity is non-redundant with other sirtuins in mitochondria, and likely elsewhere in the cell as well [Homo sapiens, Mus musculus]; nucleus [Homo sapiens, Mus musculus]; peroxisome [Homo sapiens, Mus musculus]
Source tissue: brain [Homo sapiens, Mus musculus]; embryonic fibroblast [Mus musculus]; heart [Homo sapiens, Mus musculus]; hepatocyte [Mus musculus]; kidney [Homo sapiens, Mus musculus]; SIRT5 displays broad tissue distribution, with highest levels in brain, heart, liver, kidney, muscle, and testis [Homo sapiens, Mus musculus]; muscle [Homo sapiens, Mus musculus]; testis [Homo sapiens, Mus musculus]
Cloning: the human SIRT5 gene encodes two main SIRT5 isoforms, SIRT5iso1 and SIRT5iso2 comprising 310 amino acids and 299 amino acids respectively, which differ slightly from one other at their C-termini, two other human SIRT5 isoforms (SIRT5iso3 and SIRT5iso4) have been reported. SIRT5iso3 is identical to SIRT5iso1 except that it lacks an internal sequence of 18 amino acids, while in SIRT5iso4 the initial 108 amino acids of SIRT5iso1 are missing, including the mitochondrial localization sequence [Homo sapiens]
Application: drug development (SIRT5 is a drug target) [Homo sapiens]
Names used: SIRT5 [Homo sapiens, Mus musculus]; sirtuin deacylase [Homo sapiens, Mus musculus]

Shuai, L.; Zhang, L.N.; Li, B.H.; Tang, C.L.; Wu, L.Y.; Li, J.; Li, J.Y. SIRT5 regulates brown adipocyte differentiation and browning of subcutaneous white adipose tissue (2019), Diabetes, 68, 1449-1461 .
Organisms: Mus musculus
Protein: Sirt5 (A0A1Y7VM56)
Natural substrates and products: SIRT5 modifies lysine succinylation, malonylation, and glutarylation; NAD+ + [glucose 6-phosphate dehydrogenase]-N6-succinyl-L-lysine -> nicotinamide + [glucose 6-phosphate dehydrogenase]-L-lysine + 2'-O-succinyl-ADP-ribose; NAD+ + [histone H2B]-N6-succinyl-L-lysine9 -> nicotinamide + [histone H2B]-L-lysine9 + 2'-O-succinyl-ADP-ribose (partial desuccinylation); NAD+ + [IDH2]-N6-succinyl-L-lysine -> nicotinamide + [IDH2]-L-lysine + 2'-O-succinyl-ADP-ribose (i.e. isocitrate dehydrogenase [NADP+])
Cofactors: NAD+
Function: evolution (sirtuins, which are class III histone deacetylases (HDACs), are an evolutionarily conserved family of NAD-dependent lysine deacetylases that play important roles in the regulation of aging, tumorigenesis, energy metabolism and stress resistance); malfunction (SIRT5 knockout mice on the Sv129 background exhibit less browning capacity in subcutaneous white adipose tissue compared to controls and show apparent cold intolerance, suggesting that SIRT5 can modulate the browning process in vivo. Knockdown of SIRT5 impairs brown adipocyte differentiation of C3H10T1/2 multipotent mesenchymal cells and blocks adipogenic gene activation. Lipid accumulation and basal and uncoupled oxygen consumption rates are significantly reduced in SIRT5 knockdown cells. The expression levels of PPARgamma, PRDM16, and UCP1 are significantly augmented in the SIRT5 overexpression cells, which is consistent with the increased lipid accumulation. UCP1 expression is significantly increased in SIRT5 overexpression groups. Knockdown of SIRT5 reduces 2-oxoglutarate concentration and supplementation of 2-oxoglutarate partially rescues brown adipocyte differentiation in SIRT5 knockdown cells. Knockdown of SIRT5 results in increased H3K9me2 and H3K9me3 levels in the promoter regions of Ppargamma and Prdm16); metabolism (SIRT5 regulates brown adipogenic gene activation at least partly through an indirect effect on histone modifications, linkage between epigenetics and cell differentiation. SIRT5 is implicated in the urea cycle by activating carbamoyl phosphate synthetase 1. SIRT5 modifies lysine succinylation, malonylation, and glutarylation both inside and outside of the mitochondria and impacts multiple enzymes involved in diverse mitochondrial metabolic pathways. SIRT5 has crucial effects on cellular metabolite flux); physiological function (adipose tissue plays a vital role in metabolic regulation. SIRT5 regulates brown adipocyte differentiation and browning of subcutaneous white adipose tissue. SIRT5 modifies lysine succinylation, malonylation, and glutarylation both inside and outside of the mitochondria. SIRT5 can desuccinylate and deglutarylate IDH2 and G6PD, respectively, thereby activating both enzymes to maintain cellular NADPH homeostasis and redox potential during oxidative stress. SIRT5 is essential for brown adipocyte differentiation in vitro and has an impact on browning of subcutaneous adipose tissue in vivo. SIRT5 may play an important role in adaptive thermogenesis of brown/beige adipocytes)
Expression: up-regulated (in subcutaneous inguinal white adipose tissue, only Sirt5 expression is significantly increased after cold exposure)
Localisation: mitochondrion (primarily)
Source tissue: brown adipocyte; white adipocyte
Variants: generation of SIRT5 knockout mice on the Sv129 background using the lentiviral SIRT5 shRNA plasmid sc-63027-SH
Cloning: gene SIRT5, quantitative real-time PCR expression analysis
Names used: SIRT5

Du, Y.; Hu, H.; Qu, S.; Wang, J.; Hua, C.; Zhang, J.; Wei, P.; He, X.; Hao, J.; Liu, P.; Yang, F.; Li, T.; Wei, T. SIRT5 deacylates metabolism-related proteins and attenuates hepatic steatosis in ob/ob mice (2018), EBioMedicine, 36, 347-357 .
Organisms: Mus musculus, Mus musculus C57BL/6
Protein: Sirt5 (A0A1Y7VM56) [Mus musculus, Mus musculus C57BL/6]
Substrates and products: protein malonylation and succinylation lysine sites are identified by immunoprecipitation coupled lipid chromatography-tandem mass spectrometry (LC-MS/MS) methods [Mus musculus, Mus musculus C57BL/6]
Cofactors: NAD+ [Mus musculus]
Function: malfunction (the SIRT5 deficiency mouse model shows that it is dispensable for metabolic homeostasis under normal conditions. The ob/ob-SIRT5 OE mice show decreased malonylation and succinylation, improved cellular glycolysis, suppressed gluconeogenesis, enhanced fatty acid oxidation, and attenuated hepatic steatosis. Hepatic overexpression of SIRT5 ameliorates the metabolic abnormalities of ob/obmice, probably through demalonylating and desuccinylating proteins in the main metabolic pathways. SIRT5 and related acylation might be potential targets for metabolic disorders) [Mus musculus]; metabolism (protein malonylation and succinylation lysine sites are identified by immunoprecipitation coupled lipid chromatography-tandem mass spectrometry (LC-MS/MS) methods. A total of 955 malonylation sites on 434 proteins and 1377 succinylation sites on 429 proteins were identified and quantitated. Malonylation is the major SIRT5 target in the glycolysis/gluconeogenesis pathway, whereas succinylation is the preferred SIRT5 target in the oxidative phosphorylation pathway. Identification, quantification, and analysis of malonylome and succinylome) [Mus musculus]; physiological function (Sirtuin 5 (SIRT5) is a NAD+-dependent lysine deacylase. SIRT5 deacylates metabolism-related proteins and attenuates hepatic steatosis in obese ob/ob mice) [Mus musculus]
Localisation: mitochondrion [Mus musculus]
Source tissue: adipose tissue [Mus musculus]; liver [Mus musculus]; skeletal muscle [Mus musculus]
Variants: hepatic SIRT5-overexpressing ob/ob mouse model (ob/ob-SIRT5 OE) is established by CRISPR/Cas9 gene editing tool. Analysis of commercially available Sirt5 conditional knock-in C57BL/6 mice. Identification, quantification, and analysis of the malonylome and succinylome in response to hepatic overexpression of SIRT5 in ob/ob mice. Hepatic overexpression of SIRT5 in ob/ob mice demalonylates proteins in the glycolysis/gluconeogenesis pathway to improve glucose metabolism, and desuccinylates proteins in the oxidative phosphorylation pathway to facilitate fatty acid metabolism [Mus musculus]
Cloning: gene SIRT5, genotyping of the Ctl and OE mice. Sirt5 hepatic overexpressing (ob/ob-SIRT5 OE) mouse containing at least one allele of alternative Sirt5 gene and Alb-cre. The other one is control ob/ob mouse (ob/ob- control) containing only the floxed Sirt5 KI allele [Mus musculus]
Names used: SIRT5 [Mus musculus]

Ma, Y.; Fei, X. SIRT5 regulates pancreatic beta-cell proliferation and insulin secretion in type 2 diabetes (2018), Exp. Therap. Med., 16, 1417-1425 .
Organisms: Homo sapiens
Protein: SIRT5 (Q9NXA8)
Natural substrates and products: NAD+ + [histone H4]-N6-acetyl-L-lysine16 -> nicotinamide + [histone H4]-L-lysine16 + 2'-O-acetyl-ADP-ribose (deacetylation, cf. EC 2.3.1.286)
Cofactors: NAD+
Function: evolution (sirtuins (SIRTs) are proteins that possess nicotinxadamide-adenine dinucleotide-dependent deacetylase activity and belong to the histone deacetylase (HDAC) family, which consist of seven different subtypes in mammals (SIRT1-7)); physiological function (sirtuin 5 (SIRT5) is upregulated in patients with type 2 diabetes. Elevated SIRT5 expression is positively associated with age and blood glucose levels, and negatively associated with pancreatic and duodenal homeobox 1 (PDX1) expression. SIRT5 regulates pancreatic beta cell proliferation and insulin secretion in type 2 diabetes. SIRT5 suppresses the proliferation of pancreatic beta cells in vitro. While SIRT5 possesses weak deacetylase activity, it catalyzes the modification of acidic lysine residues by glutaryxadlation, succinylation, and malonylation well. PDX1 is transcriptionally regulated by SIRT5 via H4K16 deacetylation. PDX1 is involved in SIRT5-mediated insulin secretion and pancreatic beta cell proliferation)
Expression: up-regulated (sirtuin 5 (SIRT5) is upregulated in patients with type 2 diabetes and in pancreatic beta cell lines)
Localisation: mitochondrion
Source tissue: sirtuin 5 (SIRT5) is upregulated in patients with type 2 diabetes and in pancreatic beta cell lines; pancreas; pancreatic beta cell
Variants: SIRT5 ectopic expression downregulates the expression of pancreatic and duodenal homeobox 1 (PDX1) and the inhibition of SIRT5 upregulated PDX1 expression. SIRT5 knockout using small interfering RNA targeting sirtuin 5
Names used: SIRT5; sirtuin 5

Qin, K.; Han, C.; Zhang, H.; Li, T.; Li, N.; Cao, X. NAD+ dependent deacetylase Sirtuin 5 rescues the innate inflammatory response of endotoxin tolerant macrophages by promoting acetylation of p65 (2017), J. Autoimmun., 81, 120-129 .
Organisms: Mus musculus
Protein: Sirt5 (Q8K2C6)
Cofactors: NAD+
Function: malfunction (SIRT5 deficiency decreases TLR-triggered inflammation in both acute and immunosuppressive phases of sepsis. Acetylation of p65 K310 is impaired in SIRT5-/- peritoneal macrophages upon TLR4 activation. The p65 overexpression-induced NF-kappaB reporter activity is significantly increased by SIRT5 overexpression, but impaired by SIRT1/2 overexpression in HEK-293T cells. Decreased expression of SIRT5 is found in cultured macrophages upon primary or second LPS stimulation); metabolism (function of sirtuin family members in the inflammatory responses, overview. SIRT5 and SIRT1/2 have opposite expression patterns and functions in macrophages. Cytoplasmic SIRT5 counteracts the inhibitory effects of SIRT2 and enhances the innate inflammatory responses in macrophages and even in endotoxin-tolerant macrophages by promoting acetylation of p65 and activation of NF-kappaB pathway. Mechanistically, SIRT5 competes with SIRT2 to interact with NF-kappaB p65, in a deacetylase activity-independent way, to block the deacetylation of p65 by SIRT2, which consequently leads to increased acetylation of p65 and the activation of NF-kB pathway and its downstream cytokines); physiological function (SIRT5 enhances acetylation (K310) of NF-kappaB p65 in response to innate stimuli. SIRT5 enhances acetylation of p65 by blocking p65 interaction of SIRT2. Endogenous SIRT5 interacts with p65 in the cytoplasm of macrophages. SIRT5 rescues hypo-inflammatory response in endotoxin-tolerant macrophages)
Expression: down-regulated (decreased expression of SIRT5 is found in cultured macrophages upon primary or second LPS stimulation)
Localisation: cytoplasm; mitochondrion
Source tissue: liver; lung; macrophage (SIRT5 and SIRT1/2 have opposite expression patterns and functions in macrophages, overview)
Variants: H158Y (site-directed mutagenesis, like the wild-type enzyme, mutant SIRT5-H158Y overexpression significantly increases secondary LPS stimulation-induced interleukin-6 and TNF-alpha production in RAW264.7 cells); knockdown of SIRT5 expression in macrophages using siRNA
Cloning: gene SIRT5, transient overexpression of wild-type and mutant enzymes in HEK-293T cells or RAW-264.7 cells
Names used: NAD+ dependent deacetylase; sirtuin 5

Zhang, Y.; Bharathi, S.S.; Rardin, M.J.; Lu, J.; Maringer, K.V.; Sims-Lucas, S.; Prochownik, E.V.; Gibson, B.W.; Goetzman, E.S. Lysine desuccinylase SIRT5 binds to cardiolipin and regulates the electron transport chain (2017), J. Biol. Chem., 292, 10239-10249 .
Organisms: Homo sapiens, Mus musculus
Protein: SIRT5 (Q9NXA8) [Homo sapiens]; Sirt5 (A0A1Y7VM56) [Mus musculus]
Natural substrates and products: SIRT5 electrostatically binds to cardiolipin and desuccinylates mitochondrial inner membrane proteins including multiple subunits of all four electron transport chain (ETC) complexes and ATP synthase. SIRT5 targets lysines at the protein-lipid interface of Complex II. Mass spectrometry identifies 14 SIRT5 target sites on the SDHA subunit of Complex II and another eight on SDHB. Molecular modeling reveals that six of the eight SIRT5 target sites on SDHB orient toward the predicted membrane interface where SDHB interacts with SDHC/SDHD [Homo sapiens]; three-dimensional modeling of Complex II suggests that several SIRT5-targeted lysine residues lie at the protein-lipid interface of succinate dehydrogenase subunit B. Succinylation at these sites may disrupt Complex II subunit-subunit interactions and electron transfer. SIRT5 electrostatically binds to cardiolipin and desuccinylates mitochondrial inner membrane proteins including multiple subunits of all four electron transport chain (ETC) complexes and ATP synthase. SIRT5 targets lysines at the protein-lipid interface of Complex II [Mus musculus]; NAD+ + [ATP synthase]-N6-succinyl-L-lysine -> nicotinamide + [ATP synthase]-L-lysine + 2'-O-succinyl-ADP-ribose [Homo sapiens, Mus musculus]
Cofactors: NAD+ [Homo sapiens, Mus musculus]
Activators (+): cardiolipin (SIRT5 electrostatically binds to cardiolipin, an N-terminal amphipathic helix mediates SIRT5 binding to cardiolipin, cardiolipin activates desuccinylation of membrane proteins) [Homo sapiens, Mus musculus]
Function: malfunction (SIRT5-/- mice have mild lactic acidosis. SIRT5 deficiency does not affect the abundance of the respiratory chain complexes in liver mitochondria. Complex II and ATP synthase activities are reduced in SIRT5-/- liver) [Mus musculus]; malfunction (SIRT5-deficient HEK-293 cells show defects in both Complex I- and Complex II-driven respiration. Humans with Complex II deficiency have mild lactic acidosis) [Homo sapiens]; the mitochondrial processing peptidase cleavage site of SIRT5 leaves an amphipathic helix on the mature protein at the extreme N terminus. This N-terminal amphipathic helix has three positively charged residues that orient into the solvent as seen in the SIRT5 crystal structure These positively charged residues might confer cardiolipin binding to SIRT5, similar to the amphipathic helix previously identified in very-long-chain acyl-CoA dehydrogenase (VLCAD) [Mus musculus]; the mitochondrial processing peptidase cleavage site of SIRT5 leaves an amphipathic helix on the mature protein at the extreme N-terminus. This N-terminal amphipathic helix has three positively charged residues that orient into the solvent as seen in the SIRT5 crystal structure These positively charged residues might confer cardiolipin binding to SIRT5, similar to the amphipathic helix previously identified in very-long-chain acyl-CoA dehydrogenase (VLCAD) [Homo sapiens]; physiological function (SIRT5 is a lysine desuccinylase known to regulate mitochondrial fatty acid oxidation and the urea cycle. SIRT5 binds to cardiolipin and regulates the electron transport chain. SIRT5 is targeted to protein complexes on the inner mitochondrial membrane via affinity for cardiolipin to promote respiratory chain function. SIRT5 restores membrane binding of very-long-chain acyl-CoA dehydrogenase (VLCAD). SIRT5 electrostatically binds to cardiolipin and desuccinylates mitochondrial inner membrane proteins including multiple subunits of all four electron transport chain (ETC) complexes and ATP synthase. SIRT5 counteracts succinylation of mitochondrial membrane proteins, overview) [Homo sapiens]; physiological function (SIRT5 is a lysine desuccinylase known to regulate mitochondrial fatty acid oxidation and the urea cycle. SIRT5 binds to cardiolipin and regulates the electron transport chain. SIRT5 is targeted to protein complexes on the inner mitochondrial membrane via affinity for cardiolipin to promote respiratory chain function. Three-dimensional modeling of Complex II suggests that several SIRT5-targeted lysine residues lie at the protein-lipid interface of succinate dehydrogenase subunit B. Succinylation at these sites may disrupt Complex II subunit-subunit interactions and electron transfer. SIRT5 restores membrane binding of very-long-chain acyl-CoA dehydrogenase (VLCAD). SIRT5 electrostatically binds to cardiolipin and desuccinylates mitochondrial inner membrane proteins including multiple subunits of all four electron transport chain (ETC) complexes and ATP synthase. SIRT5 counteracts succinylation of mitochondrial membrane proteins, overview) [Mus musculus]
Localisation: mitochondrial inner membrane (SIRT5 is targeted to protein complexes on the inner mitochondrial membrane via affinity for cardiolipin) [Homo sapiens, Mus musculus]; mitochondrion [Homo sapiens, Mus musculus]
Source tissue: HEK-293 cell [Homo sapiens]; liver (SIRT5 expression is observed to localize strictly to the periportal hepatocytes) [Mus musculus]
Variants: CRISPR (clustered regularly interspaced short palindromic repeats) is used to delete SIRT5 in human cell line HEK-293 [Homo sapiens]; generation of SIRT5 deletion mutant mice, homogenates prepared from whole SIRT5-/- liver show reduced Complex II-driven respiration. The enzymatic activities of Complex II and ATP synthase are also significantly reduced [Mus musculus]
Names used: lysine desuccinylase [Homo sapiens, Mus musculus]; SIRT5 [Homo sapiens, Mus musculus]

Hershberger, K.A.; Abraham, D.M.; Martin, A.S.; Mao, L.; Liu, J.; Gu, H.; Locasale, J.W.; Hirschey, M.D. Sirtuin 5 is required for mouse survival in response to cardiac pressure overload (2017), J. Biol. Chem., 292, 19767-19781 .
Organisms: Mus musculus
Protein: Sirt5 (A0A1Y7VM56)
Cofactors: NAD+
Function: malfunction (SIRT5-KO mice have reduced survival upon transverse aortic constriction (TAC) compared with wild-type mice but exhibit no mortality when undergoing a sham control operation. The increased mortality with TAC is associated with increased pathological hypertrophy and with key abnormalities in both cardiac performance and ventricular compliance. An accelerated development of cardiac dysfunction in SIRT5KO mice in response to TAC, explaining increased mortality upon cardiac stress. Protein succinylation is increased in SIRT5-KO hearts and abundant on enzymes in oxidative metabolism. SIRT5-KO mouse phenotype, detailed overview); physiological function (in mitochondria, the sirtuin SIRT5 is an NAD+-dependent protein deacylase controls several metabolic pathways. A wide range of SIRT5 targets have been identified. SIRT5 functions in organismal metabolic homeostasis. SIRT5 plays a role in cardiac stress responses)
Localisation: mitochondrion
Source tissue: heart
Variants: generation of SIRT5-KO mice. SIRT5-KO mice and wild-type controls undergo transverse aortic constriction (TAC) and are monitored for 16 weeks. In response to TAC, median survival is starkly decreased in SIRT5-KO mice compared with controls. No death is observed in the sham control groups for either genotype. SIRT5-KO mice have impaired systolic function 4 weeks post-TAC. These findings suggest that SIRT5-KO mice progress to cardiac dysfunction at an accelerated rate upon TAC-induced cardiac stress compared with controls, overview. SIRT5-KO mice demonstrate enhanced pathologic concentric hypertrophy in response to pressure overload, with key abnormalities in both cardiac relaxation and performance. Protein succinylation is increased in SIRT5KO hearts and abundant on enzymes in oxidative metabolism
Names used: NAD+-dependent protein deacylase; SIRT5; sirtuin 5

Yang, L.; He, Y.; Chen, Q.; Qian, S.; Wang, Z. Design and synthesis of new 9-substituted norharmane derivatives as potential Sirt5 inhibitors (2017), J. Heterocycl. Chem., 54, 1457-1466 .
Organisms: Homo sapiens
Protein: SIRT5 (Q9NXA8)
Inhibitors (-): 1-(2-(9H-pyrido[3,4-b]indol-9-yl)ethyl)-3-phenylurea (10% inhibition at 0.1 mM); 3-(((2-(9H-pyrido[3,4-b]indol-9-yl)ethyl)amino)methyl)benzoic acid (32% inhibition at 0.1 mM); 3-((2-(9H-pyrido[3,4-b]indol-9-yl)acetamido)methyl)benzoic acid (21% inhibition at 0.1 mM); 3-((2-(9H-pyrido[3,4-b]indol-9-yl)ethyl)carbamoyl)benzoicacid (15% inhibition at 0.1 mM); 3-(3-(2-(9H-pyrido[3,4-b]indol-9-yl)ethyl)ureido)benzoic acid (36% inhibition at 0.1 mM); 4-(((2-(9H-pyrido[3,4-b]indol-9-yl)ethyl)amino)methyl)benzoic acid (22% inhibition at 0.1 mM); 4-((2-(9H-pyrido[3,4-b]indol-9-yl)acetamido)methyl)benzoic acid (25% inhibition at 0.1 mM); 4-((2-(9H-pyrido[3,4-b]indol-9-yl)ethyl)carbamoyl)benzoic acid (25% inhibition at 0.1 mM); 4-(3-(2-(9H-pyrido[3,4-b]indol-9-yl)ethyl)ureido)benzoic acid (52% inhibition at 0.1 mM); 5-[[4-(benzyloxy)phenyl]methylidene]-2-sulfanylidene-1,3-diazinane-4,6-dione; cambinol; ethyl 4-[[2-(9H-pyrido[3,4-b]indol-9-yl)acetamido]methyl]benzoate (12% inhibition at 0.1 mM); GW5074 (85% inhibition at 0.1 mM); design and synthesis of 9-substituted norharmane derivatives as potential Sirt5 inhibitors, molceular docking, overview; N-(2-(9H-pyrido[3,4-b]indol-9-yl)ethyl)benzamide (7% inhibition at 0.1 mM); N-(4-chlorobenzyl)-2-(9H-pyrido[3,4-b]indol-9-yl)acetamide (18% inhibition at 0.1 mM); N-(pyridin-3-ylmethyl)-2-(9H-pyrido[3,4-b]indol-9-yl)acetamide (24% inhibition at 0.1 mM); N-benzyl-2-(9H-pyrido[3,4-b]indol-9-yl)acetamide (8% inhibition at 0.1 mM); N-benzyl-2-(9H-pyrido[3,4-b]indol-9-yl)ethan-1-amine (10% inhibition at 0.1 mM); nicotinamide; sirtinol; suramin
IC50: 0.0126 mM for 5-[[4-(benzyloxy)phenyl]methylidene]-2-sulfanylidene-1,3-diazinane-4,6-dione (pH and temperature not specified in the publication); 0.0425 mM for cambinol (pH and temperature not specified in the publication); 0.0466 mM for nicotinamide (pH and temperature not specified in the publication); 0.0466 mM for suramin (pH and temperature not specified in the publication); 0.0489 mM for sirtinol (pH and temperature not specified in the publication)
Function: malfunction (because these modifications by Sirt5 cover a broad range of pivotal protein substrates involved in cellular metabolism and metabolic energy homeostasis, aberrant activity of Sirt5 is considered to be a very critical factor for many human diseases, for example, cancer, Alzheimer's disease, and Parkinson's disease); physiological function (Sirt5 has only weak deacetylation, but has robust desuccinylation, demalonylation, and deglutarylation activities in vitro and in vivo. Modifications by Sirt5 cover a broad range of pivotal protein substrates involved in cellular metabolism and metabolic energy homeostasis)
Localisation: mitochondrion
Application: drug development (Sirt5 is a potential drug target for the treatment of cancer, Alzheimer's disease, and Parkinson's disease)
Names used: SIRT5

Kalbas, D.; Liebscher, S.; Nowak, T.; Meleshin, M.; Pannek, M.; Popp, C.; Alhalabi, Z.; Bordusa, F.; Sippl, W.; Steegborn, C.; Schutkowski, M. Potent and selective inhibitors of human sirtuin 5 (2018), J. Med. Chem., 61, 2460-2471 .
Organisms: Danio rerio, Homo sapiens
Protein: sirt5 (Q6DHI5) [Danio rerio]; SIRT5 (Q9NXA8) [Homo sapiens]
Substrates and products: NAD+ + Abz-GVLK(glutaryl)AY(NO2)GV-NH2 -> nicotinamide + [Homo sapiens]
Cofactors: NAD+ [Homo sapiens, Danio rerio]
Inhibitors (-): (2S)-2-[(naphthalen-2-yl)sulfanyl]-4-oxo-4-[(3-phenylpropyl)amino]butanoic acid [Homo sapiens]; (2S)-4-(benzylamino)-2-[(naphthalen-2-yl)sulfanyl]-4-oxobutanoic acid [Homo sapiens]; (2S)-4-(butylamino)-2-[(naphthalen-2-yl)sulfanyl]-4-oxobutanoic acid [Homo sapiens]; (2S)-4-[3-(methylcarbamoyl)anilino]-2-[(naphthalen-2-yl)sulfanyl]-4-oxobutanoic acid [Homo sapiens]; (2S)-4-[[(5S)-5-acetamido-6-amino-6-oxohexyl]amino]-2-[(naphthalen-2-yl)sulfanyl]-4-oxobutanoic acid [Homo sapiens]; (3E)-3-[(3,5-dibromo-4-hydroxyphenyl)methylidene]-5-iodo-1,3-dihydro-2H-indol-2-one [Homo sapiens]; (5E)-5-[[5-(2,3-dichlorophenyl)furan-2-yl]methylidene]-1-(prop-2-en-1-yl)-2-sulfanylidene-1,3-diazinane-4,6-dione [Homo sapiens]; 1,8-dihydroxyanthracen-9(10H)-one [Homo sapiens]; 4-[5-[2-cyano-3-(4-cyano-3-fluoroanilino)-3-oxopropyl]furan-2-yl]benzoic acid [Homo sapiens]; L-lysyl-L-glutaminyl-L-threonyl-L-alanyl-L-arginyl-N6-(3-carboxypropanethioyl)-L-lysyl-L-seryl-L-threonylglycylglycyl-L-lysyl-L-alanine [Homo sapiens]; analysis of potent and selective inhibitors of human sirtuin 5, screening and synthesis of 3-arylthiosuccinylated and 3-benzylthiosuccinylated peptide derivatives yielding Sirt5 inhibitors with low-nanomolar Ki values, overview. Crystal structures of Sirt5/ inhibitor complexes reveal that the compounds bind in to the active site of Sirt5. Molecular docking study, computational analysis [Homo sapiens]; N-([4-[(3S,6S,9S)-9-acetamido-27-[[(2S,3R)-1-amino-3-hydroxy-1-oxobutan-2-yl]carbamoyl]-6-(3-carbamimidamidopropyl)-2,5,8,14,21-pentaoxo-1,4,7,13,22-pentaazacycloheptacosan-3-yl]butyl]carbamothioyl)-beta-alanine [Homo sapiens]; N-acetyl-L-leucyl-N6-[(3S)-3-carboxy-3-[(naphthalen-2-yl)sulfanyl]propanoyl]-L-lysyl-L-alaninamide [Homo sapiens]; N-acetyl-L-leucyl-N6-[3-carboxy-3-[(naphthalen-2-yl)sulfanyl]propanoyl]-L-lysyl-L-alaninamide [Homo sapiens]; N-benzylglycyl-L-valyl-L-leucyl-N6-(3-carboxy-3-phenylbutanoyl)-L-lysyl-L-alpha-glutamyl-L-tyrosylglycyl-L-valinamide [Homo sapiens]; N-benzylglycylglycyl-L-valyl-L-leucyl-N6-(3-carboxy-3-[[2-(pyrazin-2-yl)ethyl]sulfanyl]propanoyl)-L-lysyl-L-alpha-glutamyl-L-tyrosylglycyl-L-valinamide [Homo sapiens]; N-benzylglycylglycyl-L-valyl-L-leucyl-N6-(3-carboxy-3-[[2-(pyridin-2-yl)ethyl]sulfanyl]propanoyl)-L-lysyl-L-alpha-glutamyl-L-tyrosylglycyl-L-valinamide [Homo sapiens]; N-benzylglycylglycyl-L-valyl-L-leucyl-N6-(3-carboxy-3-[[2-(pyridin-4-yl)ethyl]sulfanyl]propanoyl)-L-lysyl-L-alpha-glutamyl-L-tyrosylglycyl-L-valinamide [Homo sapiens]; N-benzylglycylglycyl-L-valyl-L-leucyl-N6-(3-carboxy-4-phenylbutanoyl)-L-lysyl-L-alpha-glutamyl-L-tyrosylglycyl-L-valinamide [Homo sapiens]; N-benzylglycylglycyl-L-valyl-L-leucyl-N6-[(3R)-3-(benzylsulfanyl)-3-carboxypropanoyl]-L-lysyl-L-alpha-glutamyl-L-tyrosylglycyl-L-valinamide [Danio rerio, Homo sapiens]; N-benzylglycylglycyl-L-valyl-L-leucyl-N6-[(3R)-3-carboxy-3-(cyclohexylsulfanyl)propanoyl]-L-lysyl-L-alpha-glutamyl-L-tyrosylglycyl-L-valinamide [Homo sapiens]; N-benzylglycylglycyl-L-valyl-L-leucyl-N6-[(3R)-3-carboxy-3-(phenylsulfanyl)propanoyl]-L-lysyl-L-alpha-glutamyl-L-tyrosylglycyl-L-valinamide [Danio rerio, Homo sapiens]; N-benzylglycylglycyl-L-valyl-L-leucyl-N6-[(3R)-3-carboxy-3-([[3-(trifluoromethyl)phenyl]methyl]sulfanyl)propanoyl]-L-lysyl-L-alpha-glutamyl-L-tyrosylglycyl-L-valinamide [Homo sapiens]; N-benzylglycylglycyl-L-valyl-L-leucyl-N6-[(3R)-3-carboxy-3-([[4-(trifluoromethyl)phenyl]methyl]sulfanyl)propanoyl]-L-lysyl-L-alpha-glutamyl-L-tyrosylglycyl-L-valinamide [Homo sapiens]; N-benzylglycylglycyl-L-valyl-L-leucyl-N6-[(3R)-3-carboxy-3-[(2,3-dichlorophenyl)sulfanyl]propanoyl]-L-lysyl-L-alpha-glutamyl-L-tyrosylglycyl-L-valinamide [Homo sapiens]; N-benzylglycylglycyl-L-valyl-L-leucyl-N6-[(3R)-3-carboxy-3-[(2,4-dichlorophenyl)sulfanyl]propanoyl]-L-lysyl-L-alpha-glutamyl-L-tyrosylglycyl-L-valinamide [Homo sapiens]; N-benzylglycylglycyl-L-valyl-L-leucyl-N6-[(3R)-3-carboxy-3-[(2,6-dichlorophenyl)sulfanyl]propanoyl]-L-lysyl-L-alpha-glutamyl-L-tyrosylglycyl-L-valinamide [Homo sapiens]
Inhibitors (-): N-benzylglycylglycyl-L-valyl-L-leucyl-N6-[(3R)-3-carboxy-3-[(2-chlorophenyl)sulfanyl]propanoyl]-L-lysyl-L-alpha-glutamyl-L-tyrosylglycyl-L-valinamide [Homo sapiens]; N-benzylglycylglycyl-L-valyl-L-leucyl-N6-[(3R)-3-carboxy-3-[(2-phenylethyl)sulfanyl]propanoyl]-L-lysyl-L-alpha-glutamyl-L-tyrosylglycyl-L-valinamide [Homo sapiens]; N-benzylglycylglycyl-L-valyl-L-leucyl-N6-[(3R)-3-carboxy-3-[(3,4-dichlorophenyl)sulfanyl]propanoyl]-L-lysyl-L-alpha-glutamyl-L-tyrosylglycyl-L-valinamide [Homo sapiens]; N-benzylglycylglycyl-L-valyl-L-leucyl-N6-[(3R)-3-carboxy-3-[(3,4-dimethylphenyl)sulfanyl]propanoyl]-L-lysyl-L-alpha-glutamyl-L-tyrosylglycyl-L-valinamide [Homo sapiens]; N-benzylglycylglycyl-L-valyl-L-leucyl-N6-[(3R)-3-carboxy-3-[(3,5-dichlorophenyl)sulfanyl]propanoyl]-L-lysyl-L-alpha-glutamyl-L-tyrosylglycyl-L-valinamide [Homo sapiens]; N-benzylglycylglycyl-L-valyl-L-leucyl-N6-[(3R)-3-carboxy-3-[(3-chlorophenyl)sulfanyl]propanoyl]-L-lysyl-L-alpha-glutamyl-L-tyrosylglycyl-L-valinamide [Homo sapiens]; N-benzylglycylglycyl-L-valyl-L-leucyl-N6-[(3R)-3-carboxy-3-[(3-phenylpropyl)sulfanyl]propanoyl]-L-lysyl-L-alpha-glutamyl-L-tyrosylglycyl-L-valinamide [Homo sapiens]; N-benzylglycylglycyl-L-valyl-L-leucyl-N6-[(3R)-3-carboxy-3-[(4-chlorophenyl)sulfanyl]propanoyl]-L-lysyl-L-alpha-glutamyl-L-tyrosylglycyl-L-valinamide [Homo sapiens]; N-benzylglycylglycyl-L-valyl-L-leucyl-N6-[(3R)-3-carboxy-3-[(naphthalen-1-yl)sulfanyl]propanoyl]-L-lysyl-L-alpha-glutamyl-L-tyrosylglycyl-L-valinamide [Homo sapiens]; N-benzylglycylglycyl-L-valyl-L-leucyl-N6-[(3R)-3-carboxy-3-[(naphthalen-2-yl)sulfanyl]butanoyl]-L-lysyl-L-alpha-glutamyl-L-tyrosylglycyl-L-valinamide [Homo sapiens]; N-benzylglycylglycyl-L-valyl-L-leucyl-N6-[(3R)-3-carboxy-3-[(naphthalen-2-yl)sulfanyl]propanoyl]-L-lysyl-L-alpha-glutamyl-L-tyrosylglycyl-L-valinamide [Homo sapiens]; N-benzylglycylglycyl-L-valyl-L-leucyl-N6-[(3R)-3-carboxy-3-[[(2,4,6-trimethylphenyl)methyl]sulfanyl]propanoyl]-L-lysyl-L-alpha-glutamyl-L-tyrosylglycyl-L-valinamide [Homo sapiens]; N-benzylglycylglycyl-L-valyl-L-leucyl-N6-[(3R)-3-carboxy-3-[[(2,4-dichlorophenyl)methyl]sulfanyl]propanoyl]-L-lysyl-L-alpha-glutamyl-L-tyrosylglycyl-L-valinamide [Homo sapiens]; N-benzylglycylglycyl-L-valyl-L-leucyl-N6-[(3R)-3-carboxy-3-[[(2-chlorophenyl)methyl]sulfanyl]propanoyl]-L-lysyl-L-alpha-glutamyl-L-tyrosylglycyl-L-valinamide [Homo sapiens]; N-benzylglycylglycyl-L-valyl-L-leucyl-N6-[(3R)-3-carboxy-3-[[(3,4-dichlorophenyl)methyl]sulfanyl]propanoyl]-L-lysyl-L-alpha-glutamyl-L-tyrosylglycyl-L-valinamide [Homo sapiens]; N-benzylglycylglycyl-L-valyl-L-leucyl-N6-[(3R)-3-carboxy-3-[[(3-nitrophenyl)methyl]sulfanyl]propanoyl]-L-lysyl-L-alpha-glutamyl-L-tyrosylglycyl-L-valinamide [Homo sapiens]; N-benzylglycylglycyl-L-valyl-L-leucyl-N6-[(3R)-3-carboxy-3-[[(4-chlorophenyl)methyl]sulfanyl]propanoyl]-L-lysyl-L-alpha-glutamyl-L-tyrosylglycyl-L-valinamide [Homo sapiens]; N-benzylglycylglycyl-L-valyl-L-leucyl-N6-[(3R)-3-carboxy-3-[[(4-methoxyphenyl)methyl]sulfanyl]propanoyl]-L-lysyl-L-alpha-glutamyl-L-tyrosylglycyl-L-valinamide [Homo sapiens]; N-benzylglycylglycyl-L-valyl-L-leucyl-N6-[(3R)-3-carboxy-3-[[(4-nitrophenyl)methyl]sulfanyl]propanoyl]-L-lysyl-L-alpha-glutamyl-L-tyrosylglycyl-L-valinamide [Homo sapiens]; N-benzylglycylglycyl-L-valyl-L-leucyl-N6-[(3R)-3-carboxy-3-[[(naphthalen-1-yl)methyl]sulfanyl]propanoyl]-L-lysyl-L-alpha-glutamyl-L-tyrosylglycyl-L-valinamide [Homo sapiens]; N-benzylglycylglycyl-L-valyl-L-leucyl-N6-[(3R)-3-carboxy-3-[[2-(3,5-dimethyl-1,2-oxazol-4-yl)ethyl]sulfanyl]propanoyl]-L-lysyl-L-alpha-glutamyl-L-tyrosylglycyl-L-valinamide [Homo sapiens]; N-benzylglycylglycyl-L-valyl-L-leucyl-N6-[(3R)-3-[[(4-tert-butylphenyl)methyl]sulfanyl]-3-carboxypropanoyl]-L-lysyl-L-alpha-glutamyl-L-tyrosylglycyl-L-valinamide [Homo sapiens]; N-benzylglycylglycyl-L-valyl-L-leucyl-N6-[(3R-3-carboxy-3-[(3,4-dimethoxyphenyl)sulfanyl]propanoyl]-L-lysyl-L-alpha-glutamyl-L-tyrosylglycyl-L-valinamide [Homo sapiens]; N-benzylglycylglycyl-L-valyl-L-leucyl-N6-[(3S)-3-(benzylsulfanyl)-3-carboxypropanoyl]-L-lysyl-L-alpha-glutamyl-L-tyrosylglycyl-L-valinamide [Danio rerio, Homo sapiens]
Inhibitors (-): N-benzylglycylglycyl-L-valyl-L-leucyl-N6-[(3S)-3-carboxy-3-(cyclohexylsulfanyl)propanoyl]-L-lysyl-L-alpha-glutamyl-L-tyrosylglycyl-L-valinamide [Homo sapiens]; N-benzylglycylglycyl-L-valyl-L-leucyl-N6-[(3S)-3-carboxy-3-(phenylsulfanyl)propanoyl]-L-lysyl-L-alpha-glutamyl-L-tyrosylglycyl-L-valinamide [Danio rerio, Homo sapiens]; N-benzylglycylglycyl-L-valyl-L-leucyl-N6-[(3S)-3-carboxy-3-([[3-(trifluoromethyl)phenyl]methyl]sulfanyl)propanoyl]-L-lysyl-L-alpha-glutamyl-L-tyrosylglycyl-L-valinamide [Homo sapiens]; N-benzylglycylglycyl-L-valyl-L-leucyl-N6-[(3S)-3-carboxy-3-([[4-(trifluoromethyl)phenyl]methyl]sulfanyl)propanoyl]-L-lysyl-L-alpha-glutamyl-L-tyrosylglycyl-L-valinamide [Homo sapiens]; N-benzylglycylglycyl-L-valyl-L-leucyl-N6-[(3S)-3-carboxy-3-[(2,3-dichlorophenyl)sulfanyl]propanoyl]-L-lysyl-L-alpha-glutamyl-L-tyrosylglycyl-L-valinamide [Homo sapiens]; N-benzylglycylglycyl-L-valyl-L-leucyl-N6-[(3S)-3-carboxy-3-[(2,4-dichlorophenyl)sulfanyl]propanoyl]-L-lysyl-L-alpha-glutamyl-L-tyrosylglycyl-L-valinamide [Homo sapiens]; N-benzylglycylglycyl-L-valyl-L-leucyl-N6-[(3S)-3-carboxy-3-[(2,5-dichlorophenyl)sulfanyl]propanoyl]-L-lysyl-L-alpha-glutamyl-L-tyrosylglycyl-L-valinamide [Homo sapiens]; N-benzylglycylglycyl-L-valyl-L-leucyl-N6-[(3S)-3-carboxy-3-[(2,6-dichlorophenyl)sulfanyl]propanoyl]-L-lysyl-L-alpha-glutamyl-L-tyrosylglycyl-L-valinamide [Homo sapiens]; N-benzylglycylglycyl-L-valyl-L-leucyl-N6-[(3S)-3-carboxy-3-[(2-chlorophenyl)sulfanyl]propanoyl]-L-lysyl-L-alpha-glutamyl-L-tyrosylglycyl-L-valinamide [Homo sapiens]; N-benzylglycylglycyl-L-valyl-L-leucyl-N6-[(3S)-3-carboxy-3-[(2-phenylethyl)sulfanyl]propanoyl]-L-lysyl-L-alpha-glutamyl-L-tyrosylglycyl-L-valinamide [Homo sapiens]; N-benzylglycylglycyl-L-valyl-L-leucyl-N6-[(3S)-3-carboxy-3-[(3,4-dichlorophenyl)sulfanyl]propanoyl]-L-lysyl-L-alpha-glutamyl-L-tyrosylglycyl-L-valinamide [Homo sapiens]; N-benzylglycylglycyl-L-valyl-L-leucyl-N6-[(3S)-3-carboxy-3-[(3,4-dimethoxyphenyl)sulfanyl]propanoyl]-L-lysyl-L-alpha-glutamyl-L-tyrosylglycyl-L-valinamide [Homo sapiens]; N-benzylglycylglycyl-L-valyl-L-leucyl-N6-[(3S)-3-carboxy-3-[(3,4-dimethylphenyl)sulfanyl]propanoyl]-L-lysyl-L-alpha-glutamyl-L-tyrosylglycyl-L-valinamide [Homo sapiens]; N-benzylglycylglycyl-L-valyl-L-leucyl-N6-[(3S)-3-carboxy-3-[(3,5-dichlorophenyl)sulfanyl]propanoyl]-L-lysyl-L-alpha-glutamyl-L-tyrosylglycyl-L-valinamide [Homo sapiens]; N-benzylglycylglycyl-L-valyl-L-leucyl-N6-[(3S)-3-carboxy-3-[(3-chlorophenyl)sulfanyl]propanoyl]-L-lysyl-L-alpha-glutamyl-L-tyrosylglycyl-L-valinamide [Homo sapiens]; N-benzylglycylglycyl-L-valyl-L-leucyl-N6-[(3S)-3-carboxy-3-[(3-phenylpropyl)sulfanyl]propanoyl]-L-lysyl-L-alpha-glutamyl-L-tyrosylglycyl-L-valinamide [Homo sapiens]; N-benzylglycylglycyl-L-valyl-L-leucyl-N6-[(3S)-3-carboxy-3-[(4-chlorophenyl)sulfanyl]propanoyl]-L-lysyl-L-alpha-glutamyl-L-tyrosylglycyl-L-valinamide [Homo sapiens]; N-benzylglycylglycyl-L-valyl-L-leucyl-N6-[(3S)-3-carboxy-3-[(naphthalen-1-yl)sulfanyl]propanoyl]-L-lysyl-L-alpha-glutamyl-L-tyrosylglycyl-L-valinamide [Homo sapiens]; N-benzylglycylglycyl-L-valyl-L-leucyl-N6-[(3S)-3-carboxy-3-[(naphthalen-2-yl)sulfanyl]butanoyl]-L-lysyl-L-alpha-glutamyl-L-tyrosylglycyl-L-valinamide [Homo sapiens]; N-benzylglycylglycyl-L-valyl-L-leucyl-N6-[(3S)-3-carboxy-3-[(naphthalen-2-yl)sulfanyl]propanoyl]-L-lysyl-L-alpha-glutamyl-L-tyrosylglycyl-L-valinamide [Homo sapiens]; N-benzylglycylglycyl-L-valyl-L-leucyl-N6-[(3S)-3-carboxy-3-[[(2,4,6-trimethylphenyl)methyl]sulfanyl]propanoyl]-L-lysyl-L-alpha-glutamyl-L-tyrosylglycyl-L-valinamide [Homo sapiens]; N-benzylglycylglycyl-L-valyl-L-leucyl-N6-[(3S)-3-carboxy-3-[[(2,4-dichlorophenyl)methyl]sulfanyl]propanoyl]-L-lysyl-L-alpha-glutamyl-L-tyrosylglycyl-L-valinamide [Homo sapiens]; N-benzylglycylglycyl-L-valyl-L-leucyl-N6-[(3S)-3-carboxy-3-[[(2-chlorophenyl)methyl]sulfanyl]propanoyl]-L-lysyl-L-alpha-glutamyl-L-tyrosylglycyl-L-valinamide [Homo sapiens]; N-benzylglycylglycyl-L-valyl-L-leucyl-N6-[(3S)-3-carboxy-3-[[(3,4-dichlorophenyl)methyl]sulfanyl]propanoyl]-L-lysyl-L-alpha-glutamyl-L-tyrosylglycyl-L-valinamide [Homo sapiens]